Metabolic conversion pathway from the essential omega-3 PUFA, ALA, to longer-chain omega-3 PUFAs, EPA, DPA and DHA
Omega-3 Polyunsaturated Fatty Acids and the Intestinal Epithelium—A Review. Luke A. Durkin, et al. Foods. 2021 Jan;10(1):199. PMC7835870, F1

Metabolic conversion pathway from the essential ω-3 PUFA, ALA, to longer-chain ω-3 PUFAs, EPA, DPA and DHA. Conversion data are from [].

Candidate Homo sapiens genes, from OCR of the figure and alias matching: FADS2, ELOVL5, FADS1, ELOVL2
